toxin coregulated pilus biosynthesis protein P
KEGG ortholog K10920
Symbol: tcpP

Pathways:
  Biofilm formation - Vibrio cholerae (map05111)

Modules:
  Vibrio cholerae pathogenicity signature, toxin coregulated pilus (M00852)

Functional classification:
  KEGG Orthology (KO) > Brite Hierarchies > Protein families: signaling and cellular processes > Secretion system
  Secretion system > Type II secretion system > Toxin co-regulated pilus biosynthesis protein

References:
  Ogierman MA et al. Comparison of the promoter proximal regions of the toxin-co-regulated tcp gene cluster in classical and El Tor strains of Vibrio cholerae O1. Gene 170:9-16 (1996) PMID:8621096
